O-linked glycosylation

Organism: Homo sapiens
Source: Reactome R-HSA-5173105; GO: protein O-linked glycosylation (GO:0006493)

O-glycosylation is an important post-translational modification (PTM) required for correct functioning of many proteins (Van den Steen et al. 1998, Moremen et al. 2012).
PMID: 22722607, 9673446

Part of: Post-translational protein modification
Sub-pathways:
- DAG1 glycosylations
- O-linked glycosylation of mucins
- O-glycosylation of TSR domain-containing proteins

Steps (the source gives no order):

Step 1: FUT11 O-fucosylates EMI domain-containing proteins
GDP-Fuc + EMI proteins => GDP + H+ + Fuc-EMI proteins
Takes place in: endoplasmic reticulum lumen
Catalysed by: FUT11 (POFUT4) [endoplasmic reticulum membrane], fucosyltransferase activity (EC 2.4.1)
FUT11 (Alpha-(1,3)-fucosyltransferase 11), in the endoplasmic reticulum, despite its name, catalyzes the O-fucosylation of specific threonine and serine residues within the aminoterminal elastin microfibril interface (EMI) domains of three target proteins: MMRN1 (multimerin-1), a carrier protein for platelet factor V/Va (Hao et al. 2025; Houlahan et al. 2024), MMRN2 (multimerin-2), an extracellular matrix protein that has a role in angiogenesis (Galvagni et al. 2017), and EMID1, a protein of unknown function.
Where:
  GDP-Fuc = GDP-beta-L-fucose(2-)
  EMI proteins = any of EMID1, MMRN1(20-1228), MMRN2
  Fuc-EMI proteins = any of FucT-EMID1, FucT-MMRN1(20-1228), FucT,FucS-MMRN2
  FucT-EMID1: with O-fucosyl-L-threonine at 42
  FucT-MMRN1(20-1228): with O-fucosyl-L-threonine at 216, O-fucosyl-L-threonine at 265
  FucT,FucS-MMRN2: with O-fucosyl-L-serine at 63, O-fucosyl-L-threonine at 67, O-fucosyl-L-threonine at 115
PMID: 28912033, 39775168, 38237698

Step 2: FUT10 O-fucosylates EMI domain-containing proteins
GDP-Fuc + EMI proteins => GDP + H+ + Fuc-EMI proteins
Takes place in: endoplasmic reticulum lumen
Catalysed by: FUT10 (POFUT3) [endoplasmic reticulum membrane], fucosyltransferase activity (EC 2.4.1)
FUT10 (Alpha-(1,3)-fucosyltransferase 10), in the endoplasmic reticulum, despite its name, catalyzes the O-fucosylation of specific threonine and serine residues within the aminoterminal elastin microfibril interface (EMI) domains of three target proteins: MMRN1 (multimerin-1), a carrier protein for platelet factor V/Va (Hao et al. 2025; Houlahan et al. 2024), MMRN2 (multimerin-2), an extracellular matrix protein that has a role in angiogenesis (Galvagni et al. 2017), and EMID1, a protein of unknown function.
PMID: 28912033, 39775168, 38237698

Members (sub-pathways included) (127): A4GNT, ADAMTS1, ADAMTS10, ADAMTS12, ADAMTS13, ADAMTS14, ADAMTS15, ADAMTS16, ADAMTS17, ADAMTS18, ADAMTS19, ADAMTS2, ADAMTS20, ADAMTS3, ADAMTS4, ADAMTS5, ADAMTS6, ADAMTS7, ADAMTS8, ADAMTS9, ADAMTSL1, ADAMTSL2, ADAMTSL3, ADAMTSL4, ADAMTSL5, B3GALNT2, B3GLCT, B3GNT2, B3GNT3, B3GNT4, B3GNT5, B3GNT6, B3GNT7, B3GNT8, B3GNT9, B4GALT5, B4GALT6, B4GAT1, C1GALT1, C1GALT1C1, CFP, CHST10, CHST4, CRPPA, DAG1, EMID1, FKRP, FKTN, GALNT1, GALNT10, GALNT11, GALNT12, GALNT13, GALNT14, GALNT15, GALNT16, GALNT17, GALNT18, GALNT2, GALNT3, GALNT4, GALNT5, GALNT6, GALNT7, GALNT8, GALNT9, GALNTL5, GALNTL6, GCNT1, GCNT3, GCNT4, GCNT7, LARGE1, LARGE2, MGAT5B, MMRN1, MMRN2, MUC1, MUC12, MUC13, MUC15, MUC16, MUC17, MUC19, MUC2, MUC20, MUC21, MUC3A, MUC3B, MUC4, MUC5AC, MUC5B, MUC6, MUC7, MUCL1, POFUT2, POFUT3, POFUT4, POMGNT1, POMGNT2, POMK, POMT1, POMT2, QTGAL, RXYLT1, SBSPON, SEMA5A, SEMA5B, SLC35A1, SLC35A4, SPON1, SPON2, SSPOP, ST3GAL1, ST3GAL2, ST3GAL3, ST3GAL4, ST6GAL1, ST6GALNAC2, ST6GALNAC3, ST6GALNAC4, THBS1, THBS2, THSD1, THSD4, THSD7A, THSD7B